A compound

## Properties
- Formula: C26H28N2O8
- Exact mass: 496.1846
- Mol weight: 496.51

## Reactions
- Pumiloside <=> this compound (R08489)
- this compound <=> Camptothecin (R08490)

## Pathways
- Biosynthesis of various alkaloids (map00996)
- Biosynthesis of alkaloids derived from shikimate pathway (map01063)

Name of this compound: Deoxypumiloside
KEGG compound C16725

## Cross-references
- PubChem: 96023249
- KNApSAcK: C00036264
- NIKKAJI: J1.674.981H J705.747D
